Pathway figure: Communication between the gut microbiota and other organs
Paper: Gut Microbiota Dysbiosis: Pathogenesis, Diseases, Prevention, and Therapy. Yao Shen, et al. MedComm (2020). 2025 May;6(5). PMC12006732, F3
Text mining of the figure suggests these Homo sapiens genes: TNF, IL22, IL13, BAS, FXR1, FGF19, FGFR4, CYP7A1

Caption: Communication between the gut microbiota and other organs. (A) The gut microbiota and the brain engage in bidirectional communication through various metabolites (SCFAs, 5‐HT, GABA, dopamine), endocrine pathways (HPA axis), and immune pathways. (B) Microbiota dysbiosis or microbial metabolites are emerging as potential regulators of placenta‐related prenatal diseases. Certain beneficial bacteria, such as Bifidobacterium can promote placental morphogenesis and microbiota metabolites like SCFAs can prevent placental growth restriction and promote placental angiogenesis. However, excessive LPS cause fetal growth restriction through the gut–placenta axis. (C) The liver secretes BAs into the intestine via the biliary system, where they are reabsorbed. BAs metabolism in the gut–liver axis is primarily regulated by FXR, with secondary BAs promoting FXR expression. In turn, it inhibits BAs production and influx, facilitates BAs efflux, to alleviates excessive BA accumulation in the liver. However, gut microbiota dysbiosis can lead to systemic microbial translocation into the hepatic portal circulation. Increased LPS activates the NF‐κB signaling pathway to exacerbate the progression of liver diseases. Abbreviations: FGF15/19, fibroblast growth factor15/19; FGFR4, fibroblast growth factor receptor4; CYP7A1, cholesterol 7‐alpha hydroxylase; NF‐κB, nuclear factor‐κB. (D) The crosstalk within the gut–lung axis is closely linked to the circulatory and lymphatic systems. Beneficial microbiota produce metabolites such as SCFAs can enhance the activation of innate lymphoid cells (ILCs), forming a natural protective barrier. Conversely, dysbiosis‐induced increases in LPS trigger the NF‐κB signaling pathway, leading to inflammatory infiltration and lung function impairment. (E) Microbiota dysbiosis induce excessive arachidonic acid and reduce SCFAs wl promote the development of skin diseases. And the reduction of beneficial microbes such as Bacteroides exacerbates proinflammatory responses (created in BioRender. Yang, X. (2025) https://BioRender.com/undefined)
